FGFR3
Type: protein
Organism: Homo sapiens
Identifier: P22607
Protein name: Fibroblast growth factor receptor 3

Curated causal relations that act on it:
- FGF1 (Fibroblast growth factor 1) up-regulates FGFR3 by binding.
  Evidence (PMID 22298955; Homo sapiens): Reports also show that fgf/fgfr3 signals mediate some of the effects of tgf-beta on embryonic bone formation
- FGF2 (Fibroblast growth factor 2) up-regulates FGFR3 by binding.
  Evidence (PMID 15780951; Homo sapiens): Fgf-2 and fgf-9 increased expression of other osteogenic factors bmp-2 and tgf-beta1, and endogenous fgf/fgfr signaling is a positive upstream regulator of the bmp-2 gene in calvarial osteoblasts.
  Evidence (PMID 22298955; Homo sapiens): Fgf-2 and fgf-9 increased expression of other osteogenic factors bmp-2 and tgf-beta1, and endogenous fgf/fgfr signaling is a positive upstream regulator of the bmp-2 gene in calvarial osteoblasts.
- SDC4 (Syndecan-4) up-regulates the activity of FGFR3 by binding.
  Evidence (PMID 23970415; Homo sapiens): Syndecan-4, a ubiquitous cell surface proteoglycan, mediates numerous cellular processes through signaling pathways that affect cellular proliferation, migration, mechanotransduction and endocytosis. These effects are achieved through syndecan-4 functioning as both a co-receptor for the fibroblast growth factor receptors (FGFR1-FGFR4) and its ability to independently activate signaling pathways upon ligand binding. As an FGFR co-receptor, syndecan-4 strengthens the duration and intensity of downstream signaling upon ligand binding
- FGFR3 (Fibroblast growth factor receptor 3) up-regulates the activity of FGFR3 by phosphorylation at Tyr724 (ANCTHDLyMIMRECW), Tyr760 (TVTSTDEyLDLSAPF), Tyr648 (DVHNLDYyKKTTNGR), Tyr577 (RRPPGLDySFDTCKP), Tyr647 (RDVHNLDyYKKTTNG).
  Evidence (PMID 11294897; Homo sapiens, HEK-293 cell): Ligand stimulation leads to autophosphorylation of fgfr3taken together, these results clearly implicate y724 in the activation of stat proteins by constitutively activated mutants of fgfr3 and suggest that both y724 and y760 are required for maximal stat activation.
  Evidence (PMID 11294897; Homo sapiens, HEK-293 cell): Ligand stimulation leads to autophosphorylation of fgfr3the two tyrosine residues in the YYKK Motif of the activation loop of fgfrs are required for kinase activity of fgfr1 and fgfr3.
  Evidence (PMID 11294897; Homo sapiens, HEK-293 cell): Ligand stimulation leads to autophosphorylation of fgfr3 the absence of y577 (3y-577f) or y760 (3y-760f) resulted in a modest decrease in activity.
  Evidence (PMID 11294897; Homo sapiens, HEK-293 cell): Ligand stimulation leads to autophosphorylation of fgfr3 the two tyrosine residues in the YYKK Motif of the activation loop of fgfrs are required for kinase activity of fgfr1 and fgfr3.
- 2-Hydroxy-3-[N-[4-[methyl-[2-(4-methylpiperazin-1-yl)acetyl]amino]phenyl]-C-phenylcarbonimidoyl]-1H-indole-6-carboxylic acid (chemical) down-regulates the activity of FGFR3 by chemical inhibition.
  Evidence (PMID 22037378; in vitro): Our data set represents the most detailed comprehensive assessment of the reactivity of known and clinical kinase inhibitors across the kinome published to date.   The data also show that for at least 15 of the 27 kinases that are the primary, intended targets for the compounds tested and that are represented in the assay panel, selective inhibitors, as assessed by both absolute selectivity across the kinome and selectivity relative to the primary target, are among the 72 tested here.
- 4-amino-5-fluoro-3-[5-(4-methyl-1-piperazinyl)-1,3-dihydrobenzimidazol-2-ylidene]-2-quinolinone (chemical) down-regulates the activity of FGFR3 by chemical inhibition.
  Evidence (PMID 22037378; in vitro): Our data set represents the most detailed comprehensive assessment of the reactivity of known and clinical kinase inhibitors across the kinome published to date.   The data also show that for at least 15 of the 27 kinases that are the primary, intended targets for the compounds tested and that are represented in the assay panel, selective inhibitors, as assessed by both absolute selectivity across the kinome and selectivity relative to the primary target, are among the 72 tested here.
- BGJ-398 (chemical) down-regulates FGFR3 by chemical inhibition.
  Evidence (Other; Homo sapiens; Selleck)
- Brivanib alaninate (chemical) down-regulates FGFR3 by chemical inhibition.
  Evidence (Other; Homo sapiens; Selleck)
- PD173074 (chemical) down-regulates FGFR3 by chemical inhibition.
  Evidence (Other; Homo sapiens; Selleck)
- nintedanib (chemical) down-regulates the activity of FGFR3 by chemical inhibition.
  Evidence (PMID 18559524; in vitro): In this report, we describe the preclinical profile of BIBF 1120, a combined VEGFR, FGFR, and PDGFR inhibitor currently entering phase III clinical studies in non–small cell lung carcinoma and other cancers.
- pazopanib hydrochloride (chemical) down-regulates the activity of FGFR3 by chemical inhibition.
  Evidence (PMID 17620431; in vitro): Pazopanib inhibition of a number of kinases outside of the VEGFR family was also determined. These included Abl1; Akt3; activin-like kinase 6; cyclin-dependent kinase 1/cyclin A; cyclin-dependent kinase 2/cyclin A; c-fms; c-Kit; epidermal growth factor receptor; ErbB2; ErbB4; EphB4; focal adhesion kinase; FGF receptors (FGFR) 1, 2, and 3; Flt-3; glycogen synthase kinase 3; insulin-like growth factor type I receptor; insulin receptor; interleukin-2–inducible T-cell kinase; c-jun NH2-terminal kinases 1, 2, and 3; lymphocyte-specific protein tyrosine kinase (murine); Met; p38α; PDGFRα and PDGFRβ; protein kinase C-β1 and -β2; polo-like kinases 1 and 3; Ret; Src; Syk; Tie-2; and Wee1. All assays were conducted using purified, recombinantly expressed catalytic domains of the kinases.
- ponatinib (chemical) down-regulates the activity of FGFR3 by chemical inhibition.
  Evidence (PMID 23468082; Homo sapiens): Ponatinib is an oral multitargeted kinase inhibitor that potently inhibits all 4 members of the FGFR family.
- FGFR3 (Fibroblast growth factor receptor 3) down-regulates the activity of FGFR3 by phosphorylation at Tyr770 (LSAPFEQySPGGQDT).
  Evidence (PMID 11294897; Homo sapiens, HEK-293 cell): Ligand stimulation leads to autophosphorylation of fgfr3these results suggest that y770 may negatively regulate the activation of pi 3-kinase by constitutively activated fgfr3
- hsa-mir-152-3p (microRNA) destabilizes FGFR3 by post transcriptional regulation.
  Evidence (PMID 40075158; Homo sapiens, HEK-293T cell): Further investigation using dual-luciferase reporter assays, qRT-PCR, and Western blot revealed that miR-152-3p inhibits the expression of FGFR3 by binding to its 3' UTR.